Pathway figure: Phytochemical protection against methotrexate (MTX)–induced liver injury
Paper: Pharmacological Mechanisms of Phytochemicals and Pharmaceutical Agents in Protecting Against Methotrexate‐Induced Liver Injury. Bushra Zia, et al. Oxid Med Cell Longev. 2026;2026(NA). PMC13062665, F2
Candidate Homo sapiens genes, from OCR of the figure and alias matching: MMP9, STAT3, BCL2, CAT

Caption: Mechanisms of phytochemical protection against methotrexate (MTX)–induced liver injury. MTX triggers oxidative stress, inflammation, dysregulated lipid metabolism, and fibrotic remodeling, which collectively contribute to hepatocellular injury. Phytochemicals counteract these processes through multiple mechanisms: (i) antioxidant activity, by enhancing superoxide dismutase (SOD), catalase (CAT), and Nrf2/ARE signaling; (ii) anti‐inflammatory action, by suppressing NF‐κB activation and downstream cytokines such as TNF‐α and IL‐6; (iii) hepatoprotective effects, by normalizing hepatic lipid metabolism and lowering triglyceride (TG) and total cholesterol (TC) accumulation; (iv) antifibrotic effects, by modulating extracellular matrix turnover and attenuating matrix metalloproteinases (MMP‐2, MMP‐9); and (v) regulation of key molecular pathways, including JAK–STAT and PI3K–Akt signaling. Together, these coordinated actions reduce MTX‐induced hepatotoxicity and promote overall hepatoprotection
